Exploring neuropsychiatric manifestations of vitamin B complex deficiencies
Exploring neuropsychiatric manifestations of vitamin B complex deficiencies. Anamaria Han, et al. Front Psychiatry. 2025;16(NA). PMC12401900, F3

(a) Pentose Phosphate Pathway, highlighting the role of niacin (B3) in the synthesis of 6-phosphogluconolactone and ribulose-5-phosphate, as well as thiamine’s (B1) involvement in the production of 9 of 29 transketolase (TK) (8, 30, 31, 34, 35); (b) Glycolysis pathway, demonstrating niacin’s (B3) role in the conversion of 1,3-bisphosphoglycerate to 3-phosphoglycerate, and its links to both the Pentose Phosphate Pathway and the Krebs Cycle (34, 35); (c) Krebs Cycle, illustrating its connection to glycolysis, Electron Transport Chain, and Fatty Acid Beta-Oxidation pathway. It highlights thiamine’s (B1) role in catalyzing enzymes such as Pyruvate Dehydrogenase and α-Ketoglutarate Dehydrogenase, (e) riboflavin’s (B2) contribution to fumarate production, and niacin’s (B3) importance in the synthesis of α-Ketoglutarate and succinate (8, 10, 30, 31, 33–35); (d) Electron Transport Chain, emphasizing niacin’s (B3) role in redox reactions and riboflavin’s (B2) function as an electron-shuttling cofactor (3, 33–36)
